Protein: pab1
Species: Schizosaccharomyces pombe
Database: Gene Ontology annotations (PomBase)
Regulator gene: SPAC227.07c, serine/threonine protein phosphatase PP2A regulatory subunit B-55 Pab1

Activated targets (1):
- ppa2 (SPBC16H5.07c), serine/threonine protein phosphatase PP2A catalytic subunit Ppa2: target of protein phosphatase activator activity, experiment, during or as part of negative regulation of transcription by RNA polymerase II, negative regulation of conjugation with cellular fusion, PMID 29079657
